Pathway figure: A2B Adenosine Receptors and Sphingosine 1-Phosphate Signaling Cross-Talk in Oligodendrogliogenesis
Paper: A2B Adenosine Receptors and Sphingosine 1-Phosphate Signaling Cross-Talk in Oligodendrogliogenesis. Elisabetta Coppi, et al. Front Neurosci. 2021;15:677988. PMC8202686, F1
Automatic matches of the figure's words to Mus musculus gene names (unchecked): Bax, Ado, ac

Caption: Adenosine receptor expression and main transduction pathways activated in oligodendrocyte progenitor cells (OPCs) and oligodendrocytes (OLs). Schematic representation of A1, A2A, A2B and A3 receptor (A1R, A2AR, A2BR and A3R) effects on OPCs and main intracellular pathways involved. The activation of A1R by adenosine (ADO) or other selective receptor agonists promotes myelination and migration. The stimulation of Gs-coupled A2AR and/or A2BR leads to adenylyl cyclase (AC) activation with a consequent increase in intracellular cyclic adenosine monophosphate (cAMP), which closes IK channels and inhibits OPC differentiation, probably by a mechanism involving protein kinase A (PKA). A3R stimulation induces OPC apoptosis by the activation of an intrinsic pathway, i.e., through reactive oxygen species (ROS) production and activation of Bcl-2-associated X (Bax), p53-upregulated modulator of apoptosis (PUMA) and caspase 3/9. Dotted lines are used when the intracellular pathway/s have not been described.
